Text mining of the figure suggests these Homo sapiens genes: FGFR4, CD27, CD70, MTOR, CTNNB1, TF, TNFSF9, CCL11, FGF7, CXCL12, CXCL1, IFNG, HGF, OIT3

Caption: Multiple Cross-linking Mechanisms among Tumor Cells or/and the Surrounding Environment Sustain the Formation and Persistence of DTPs under Targeted Therapy and Immunotherapy. A Inter-crosstalk among Tumor Cells: a) In DTPs, cytochrome c is released via caspase-independent MOMP to activate HRI kinase, which in turn promotes ATF translation and enhances ISR. Tolerant tumor cell-derived exosomes, such as microRNAs and proteins, facilitate DTPs to avoid various types of death. b) In contrast, treatment-induced death-sensitive cells release debris or clusters containing various splicosomal proteins to alter mRNA splicing of cell cycle-related proteins or activate PI3 K/AKT/mTOR pathway. Dying sensitive cells release PGE2 and arachidonic acid in a caspase- 3-dependent manner, which activate WNT-β-catenin within DTPs and ultimately stimulate resistance. B Inter-crosstalk between Tumor Cell and Environment: (i) Tumor infiltering immune cells: c) The over-expressed PD-L1, PD-L2, and CD70 on tumor cells can inhibit recognition by immune cells and impedes immune elimination of tumor cells. d) Treatment-induced CD8 + T cells can produce IFN-γ, which can enhance cross-resistance of DTPs. Treatment also promotes regulatory T cell elimination, M1 conversion of macrophage and MHC class I and II antigen presentation of dendritic cells. A unique EOMES + CD8 + T cell has been identified. (ii) Extracellular matrix: e) Stromal cells secrete pro-survival HGF, which recruits neutrophils and activates HGF receptor MET, thereby providing a favorable situation to DTP formation. The extensive collagen and fibronectin constitute the ECM with high stiffness, which can reduce the penetration of drug into tumor cells and promotes DTP production. Tumor cells adhere to collagen and interact with integrin-β1 to drive drug resistance. f) Cluster 0 CAFs, PLA2G2 CAFs, FGFR4 CAFs and OIT3 endothelial cells play a crucial role in mediating tumor DTPs survival. Cluster 0 CAFs can secrete growth factors (IL- 6, TNFSF9, FGF7) and immune-modulatory factors (CCL11, CXCL1, CXCL12). Image made with BioRender.com
Paper: Drug-induced tolerant persisters in tumor: mechanism, vulnerability and perspective implication for clinical treatment. Shujie Liu, et al. Mol Cancer. 2025;24(NA). PMC12102949, F3
Pathway figure: Multiple Cross-linking Mechanisms among Tumor Cells or/and the Surrounding Environment Sustain the Formation and Persistence of DTPs under Targeted Therapy and Immunotherapy
